MNXR120513: reaction in the MetaNetX namespace

Reaction: NAD(P) + 6,8-Dihydroxy-3-[(2S)-2-hydroxy-4-oxopentyl]-1H-isochromen-1-one + a soluble [acyl-carrier protein] = NAD(P)H + a 2,4-dihydroxy 6-(2,4,6-trioxoheptyl)benzoyl-[acp]
Not balanced or not checked.
Compounds:
- NAD(P) (MNXM137; metacycM:NAD-P-OR-NOP), C21H25N7O14P2*, charge -1, SMILES [*]O[C@@H]1[C@H](O)[C@@H](COP(=O)([O-])OP(=O)([O-])OC[C@H]2O[C@@H]([N+]3=CC=CC(C(N)=O)=C3)[C@H](O)[C@@H]2O)O[C@H]1N1C=NC2=C(N)N=CN=C21
- 6,8-Dihydroxy-3-[(2S)-2-hydroxy-4-oxopentyl]-1H-isochromen-1-one (MNXM167452; chebi:177816), C14H14O6, charge 0, SMILES CC(=O)C[C@@H](O)CC1=CC2=C(C(=O)O1)C(O)=CC(O)=C2
- a soluble [acyl-carrier protein] (MNXM740695; metacycM:ACP), C14H25N3O8PS*2, charge -1, SMILES [*]N[C@@H](COP(=O)([O-])OCC(C)(C)[C@@H](O)C(=O)NCCC(=O)NCCS)C([*])=O
- NAD(P)H (MNXM162231; metacycM:NADH-P-OR-NOP), C21H26N7O14P2*, charge -2, SMILES [*]O[C@@H]1[C@H](O)[C@@H](COP(=O)([O-])OP(=O)([O-])OC[C@H]2O[C@@H](N3C=CCC(C(N)=O)=C3)[C@H](O)[C@@H]2O)O[C@H]1N1C=NC2=C1N=CN=C2N
- a 2,4-dihydroxy 6-(2,4,6-trioxoheptyl)benzoyl-[acp] (MNXM164083; metacycM:CPD-18265), C28H37N3O14PS*2, charge -1, SMILES [*]N[C@@H](COP(=O)([O-])OCC(C)(C)[C@@H](O)C(=O)NCCC(=O)NCCSC(=O)C1=C(CC(=O)CC(=O)CC(C)=O)C=C(O)C=C1O)C([*])=O
EC numbers: 2.3.1

The same reaction in each source database:
- MetaCyc RXN-16932: NAD(P)H + H+ + a 2,4-dihydroxy 6-(2,4,6-trioxoheptyl)benzoyl-[acp] => citreoisocoumarin + a soluble [acyl-carrier protein] + NAD(P)+
